Reaction: gibberellin A4 + 2 CO2 + succinate = 2-oxoglutarate + gibberellin A36 + O2
Not balanced or not checked.

The same reaction in each source database:
- ModelSEED: O2 + 2-Oxoglutarate + Gibberellin A36 = 2 CO2 + Succinate + GA4

Names: RXN-7591; reac_939

Source identifiers: ModelSEED rxn30906
MetaNetX MNXR179492
